Pathway figure: Schematic diagram showing the critical role of FDPS in normal prostate and prostate cancer and its associated potential mecahnism (s)
Paper: FDPS cooperates with PTEN loss to promote prostate cancer progression through modulation of small GTPases/AKT axis. Parthasarathy Seshacharyulu, et al. Oncogene. 2019 Jun;38(26):5265-5280. PMC6597298, Fig. 7
Text mining of the figure suggests these Homo sapiens genes: PTEN, FDPS, STAT1

Caption: Schematic diagram showing the critical role of FDPS in normal prostate and prostate cancer and its associated potential mecahnism (s). (i) FDPS is a crucial intermediate enzyme required for cholesterol and sterol biosynthesis. This enzyme catalyzes production of geranyl pyrophosphate and farnesyl pyrophosphate from isopentenyl pyrophosphate and dimethyl allyl pyrophosphate. Apart from enzyme catalysis, FDPS is involved in posttranslational modifications (protein prenylation) of GTPases. Inactivation of FDPS through interferon disrupts specialized cell membrane-associated microdomains, such as lipid rafts, required for protein and receptor trafficking, cell signaling, and neurotransmission regulation. (ii) FDPS is overexpressed in prostate cancer and associated with tumor recurrence. FDPS also regulates intra-tumoral androgens, which further interferes with ADT therapy in the localized and locally advanced stages of prostate cancer. (iii) Flow diagram describes various mechanisms associated with FDPS overexpression in prostate cancer cells. FDPS may be stimulated by androgens and ectopic overexpression of FDPS resulted in activation of AKT and ERK signaling for sustained proliferative signals, but deactivates STAT1 pathway, disrupting its tumor suppressive function. ZOL potentially inhibits FDPS thereby modulating the prenylation of small GTPases resulting in deactivation of AKT, ERK and STAT signaling in prostate cancer cells.
